Organism: Shewanella pealeana (strain ATCC 700345 / ANG-SQ1)

Sub-pathway: agmatine from L-arginine
Step 1 of 1: Biosynthetic arginine decarboxylase, gene speA (Spea_2480), UniProt A8H5G3, EC 4.1.1.19
  L-arginine + H(+) = agmatine + CO2 [RHEA:17641]
  Cofactors: Mg(2+), pyridoxal 5'-phosphate
  Function: Catalyzes the biosynthesis of agmatine from arginine.
  Evidence for the pathway: by sequence model

Pathway: agmatine biosynthesis (amine and polyamine biosynthesis) in Shewanella pealeana (strain ATCC 700345 / ANG-SQ1).
